An enzyme

[Reaction]
S-adenosyl-L-methionine + an amine = S-adenosyl-L-homocysteine + a methylated amine

[Reactions in KEGG]
S-Adenosyl-L-methionine + N-Methylserotonin <=> S-Adenosyl-L-homocysteine + Bufotenine (R08537)
S-Adenosyl-L-methionine + Tryptamine <=> S-Adenosyl-L-homocysteine + N-Methyltryptamine (R02174)
S-Adenosyl-L-methionine + Amine <=> S-Adenosyl-L-homocysteine + Methylated amine (R02808)
S-Adenosyl-L-methionine + Serotonin <=> S-Adenosyl-L-homocysteine + N-Methylserotonin (R02910)

[Substrates]
S-adenosyl-L-methionine; amine

[Products]
S-adenosyl-L-homocysteine; methylated amine

[Pathways]
Tryptophan metabolism (map00380)
Metabolic pathways (map01100)

Name of this enzyme: amine N-methyltransferase
EC 2.1.1.49
Class: Transferases > Transferring one-carbon groups > Methyltransferases
Systematic name: S-adenosyl-L-methionine:amine N-methyltransferase
Also called: nicotine N-methyltransferase; tryptamine N-methyltransferase; arylamine N-methyltransferase; tryptamine methyltransferase

[Comment]
An enzyme of very broad specificity; many primary, secondary and tertiary amines can act as acceptors, including tryptamine, aniline, nicotine and a variety of drugs and other xenobiotics.

[Orthologs]
methyltransferase (INMT, TEMT, K00562): human INMT

[History]
EC 2.1.1.49 created 1976, modified 1990 (EC 2.1.1.81 created 1989, incorporated 1990)

[References]
Ansher SS and Jakoby WB. Amine N-methyltransferases from rabbit liver. J Biol Chem 261:3996-4001 (1986) PMID:3949799
Crooks PA et al. Formation of quaternary amines by N-methylation of azaheterocycles with homogeneous amine N-methyltransferases. Biochem Pharmacol 37:1673-7 (1988) PMID:3377829
